Reaction: fructosylglycine + ATP = Fructoseglycine ketone 3-phosphate + H(+) + ADP
Mass and charge balanced.
Compounds:
- fructosylglycine (MNXM1103593; chebi:24108), C8H15NO7, charge 0, SMILES O=C(O)CNCC(=O)[C@@H](O)[C@H](O)[C@H](O)CO
- ATP (MNXM3; chebi:30616), C10H12N5O13P3, charge -4, SMILES NC1=NC=NC2=C1N=CN2[C@@H]1O[C@H](COP(=O)([O-])OP(=O)([O-])OP(=O)([O-])[O-])[C@@H](O)[C@H]1O
- Fructoseglycine ketone 3-phosphate (MNXM167747; biggM:CE2848), C8H14NO10P, charge -2, SMILES N[C@H](CC(=O)[C@@H](OP(=O)([O-])O)[C@H](O)[C@@H](O)CO)C(=O)[O-]
- H(+) (MNXM1; mnx:PROTON), H, charge 1, SMILES [H+]
- ADP (MNXM40333; chebi:456216), C10H12N5O10P2, charge -3, SMILES NC1=NC=NC2=C1N=CN2[C@@H]1O[C@H](COP(=O)([O-])OP(=O)([O-])[O-])[C@@H](O)[C@H]1O

The same reaction in each source database:
- BiGG: ADP C10H12N5O10P2 + H+ + Fructoseglycine ketone 3-phosphate = ATP C10H12N5O13P3 + Fructoseglycine
- VMH: ATP + fructoseglycine => h + ADP + fructoseglycine ketone 3-phosphate

Names: RE0875

Source identifiers: BiGG RE0875C, VMH RE0875C
MetaNetX MNXR103476
